Regulator: 2'-deoxyadenosine
Type: small molecule
Organism: Homo sapiens
Identifier: CHEBI:17256

Targets:
1. 2'-deoxyadenosine (small molecule) up-regulates the quantity of 2'-deoxyadenosine 5'-monophosphate(2-) (small molecule) as its precursor. PMID 20637175